Causal activity model. Organism: Homo sapiens.

1. acetylcholine-gated monoatomic cation-selective channel activity, enabled by acetylcholine-gated channel complex (made of CHRNA4, CHRNB2) [PMID 38454578]
   sodium(1+) (located in synaptic cleft) => sodium(1+) (located in presynapse) [PMID 38454578]
   occurs in: presynaptic membrane [PMID 38454578]
   part of: acetylcholine receptor signaling pathway (part of synaptic transmission, cholinergic) [PMID 38454578]
   small-molecule activator (+): acetylcholine (located in synaptic cleft); calcium(2+) (located in synaptic cleft)
Other statements:
- synaptic cleft

Gene products: CHRNA4, CHRNB2

Model: Ca(2+) selectively potentiates (CHRNA4)3:(CHRNB2)2 stoichiometry of acetylcholine receptor signaling pathway gated by Acetylcholine. (Human)